# SNARE complex (Cplx2, Snap25, Stx1a, Vamp2)
Organism: Rattus norvegicus
Source: CORUM 5.0

Subunits:
Cplx2
Snap25
Stx1a
Vamp2